15-oxoprostaglandin 13-reductase
Rhea reaction RHEA:11916

Enzyme classification: EC 1.3.1.48, 15-oxoprostaglandin 13-reductase
Equation: 13,14-dihydro-15-oxo-prostaglandin E2 + NAD(+) = 15-oxoprostaglandin E2 + NADH + H(+)
Left side:
- 13,14-dihydro-15-oxo-prostaglandin E2 [13,14-dihydro-15-oxo-prostaglandin E2(1−)]: CHEBI:57402; formula C20H31O5, charge -1; SMILES CCCCCC(=O)CC[C@H]1[C@H](O)CC(=O)[C@@H]1C/C=C\CCCC(=O)[O-]
- NAD(+) [NAD(1−)]: CHEBI:57540; formula C21H26N7O14P2, charge -1; SMILES NC(=O)c1ccc[n+]([C@@H]2O[C@H](COP(=O)([O-])OP(=O)([O-])OC[C@H]3O[C@@H](n4cnc5c(N)ncnc54)[C@H](O)[C@@H]3O)[C@@H](O)[C@H]2O)c1
Right side:
- 15-oxoprostaglandin E2 [15-dehydro-prostaglandin E2(1−)]: CHEBI:57400; formula C20H29O5, charge -1; SMILES CCCCCC(=O)/C=C/[C@H]1[C@H](O)CC(=O)[C@@H]1C/C=C\CCCC(=O)[O-]
- NADH [NADH(2−)]: CHEBI:57945; formula C21H27N7O14P2, charge -2; SMILES NC(=O)C1=CN([C@@H]2O[C@H](COP(=O)([O-])OP(=O)([O-])OC[C@H]3O[C@@H](n4cnc5c(N)ncnc54)[C@H](O)[C@@H]3O)[C@@H](O)[C@H]2O)C=CC1
- H(+) [hydron]: CHEBI:15378; formula H, charge 1; SMILES [H+]
Reaction SMILES (left to right): CCCCCC(=O)CC[C@H]1[C@H](O)CC(=O)[C@@H]1C/C=C\CCCC(=O)[O-].NC(=O)C1=CC=C[N+]([C@@H]2O[C@H](COP(=O)([O-])OP(=O)([O-])OC[C@H]3O[C@@H](N4C=NC5=C4N=CN=C5N)[C@H](O)[C@@H]3O)[C@@H](O)[C@H]2O)=C1>>CCCCCC(=O)/C=C/[C@H]1[C@H](O)CC(=O)[C@@H]1C/C=C\CCCC(=O)[O-].NC(=O)C1=CN([C@@H]2O[C@H](COP(=O)([O-])OP(=O)([O-])OC[C@H]3O[C@@H](N4C=NC5=C4N=CN=C5N)[C@H](O)[C@@H]3O)[C@@H](O)[C@H]2O)C=CC1.[H+]
Status: approved, chemically balanced.
Gene Ontology function: GO:0047522 15-oxoprostaglandin 13-reductase [NAD(P)+] activity
Cross-references: MetaCyc 15-OXOPROSTAGLANDIN-13-REDUCTASE-RXN; KEGG R04556

Enzymes curated in Swiss-Prot (7 proteins, 7 organisms):
- Cavia porcellus (Guinea pig): Ptgr1, Prostaglandin reductase 1 (Q9EQZ5; physiological direction right-to-left; experimental; PMID:11733004)
- Homo sapiens (Human): PTGR2, Prostaglandin reductase 2 (Q8N8N7; physiological direction right-to-left; experimental; PMID:19000823)
- Mus musculus (Mouse): Ptgr2, Prostaglandin reductase 2 (Q8VDQ1; physiological direction right-to-left; experimental; PMID:17449869)
- Sus scrofa (Pig): PTGR1, Prostaglandin reductase 1 (Q29073; physiological direction right-to-left; experimental; PMID:11688989, PMID:9461497)
- Bos taurus (Bovine): PTGR2, Prostaglandin reductase 2 (Q32L99; physiological direction right-to-left; by similarity)
- Pongo abelii (Sumatran orangutan) (Pongo pygmaeus abelii): PTGR2, Prostaglandin reductase 2 (Q5R806; physiological direction right-to-left; by similarity)
- Rattus norvegicus (Rat): Ptgr2, Prostaglandin reductase 2 (Q5BK81; physiological direction right-to-left; by similarity)

Literature: PMID:19000823, PMID:11688989, PMID:17449869, PMID:23821743
